Tetrachlorodibenzodioxin
Ctenopharyngodon idella, Comparative Toxicogenomics Database, MeSH D013749

Effects on cell and tissue processes:
- Tetrachlorodibenzodioxin results in increased cellular aromatic compound metabolic process, in Hepatocytes, Cells, Cultured (PMID 15087167)
